Data on one enzyme class from the literature (BRENDA) (part 2 of 7)

Substrates and products (continued):
- NADH + ubiquinone -> NAD+ + ubiquinol (Na+-translocation); Escherichia coli, Klebsiella pneumoniae, Vibrio alginolyticus, Vibrio harveyi, Vibrio cholerae serotype O1 [Steuber 2001, Bogachev 2001, Barquera 2002]
- NADH + ubiquinone-1 -> NAD+ + ubiquinol-1; Vibrio cholerae serotype O1, Vibrio cholerae serotype O1 ATCC 39315, Rhodomonas salina, Klebsiella pneumoniae [Barquera 2004, Brandt 2006, Vgenopoulou 2006, Barquera 2006]
- NADH + ubiquinone-1 -> NAD+ + ubiquinol-1 (electron transfer to ubiquinone-1 involves the semiquinone radical as an intermediate); Vibrio alginolyticus [Pfenninger-Li 1996]
- NADH + ubiquinone-10 -> NAD+ + ubiquinol-10; Rhodomonas salina [Brandt 2006]
- NADH + ubiquinone-9 -> NAD+ + ubiquinol-9; Rhodomonas salina [Brandt 2006]
- reduced nicotinamide hypoxanthine dinucleotide + menadione -> oxidized nicotinamide hypoxanthine dinucleotide + menadiol; Vibrio cholerae serotype O1, Vibrio cholerae serotype O1 ATCC 39315 [Fadeeva 2008a]

Cofactors:
- putative arrangement of subunits and cofactors of the Na+-NQR; Vibrio cholerae serotype O1 [Casutt 2011]
- [2Fe-2S]-center; Vibrio cholerae serotype O1, Vibrio alginolyticus, Vibrio harveyi [Casutt 2010a, Beattie 1994, Nakayama 2000, Hayashi 2001, Barquera 2001, Bogachev 2009c]
- [2Fe-2S]-center (complex contains one non-covalently bound FAD, one noncovalently bound riboflavin, ubiquinone-8 and a [2Fe2S] cluster); Vibrio cholerae serotype O1 [Casutt 2012]
- [2Fe-2S]-center (contains one 2Fe-2S-center); Vibrio cholerae serotype O1 [Barquera 2004, Juarez 2010]
- [2Fe-2S]-center (electron transfer from the [2F2-2S] cluster to the Cys4[Fe] center and all subsequent steps are markedly accelerated when Na+ concentration is increased from 20 miroM to 25 mM); Vibrio harveyi [Belevich 2016]
- [2Fe-2S]-center (part of subunit NqrF); Haemophilus influenzae, Vibrio harveyi, Pseudomonas aeruginosa, Neisseria gonorrhoeae, Neisseria meningitidis, Klebsiella pneumoniae, Yersinia pestis, Porphyromonas gingivalis, Vibrio cholerae serotype O1, Vibrio alginolyticus, Shewanella putrefaciens [Bogachev 2005b]
- [2Fe-2S]-center (part of the NqrF subunit of Na+-NQR); Haemophilus influenzae, Vibrio harveyi, Pseudomonas aeruginosa, Neisseria gonorrhoeae, Neisseria meningitidis, Klebsiella pneumoniae, Azotobacter vinelandii, Yersinia pestis, Porphyromonas gingivalis, Vibrio cholerae serotype O1, Vibrio alginolyticus [Verkhovsky 2010]
- [2Fe-2S]-center (the NqrF subunit of the Na+-NQR complex harbors a [2Fe-2S] cluster which accepts electrons from the FAD cofactor); Vibrio cholerae serotype O1 [Lin 2007]
- [2Fe-2S]-center (the enzyme contains one [2Fe-2S] cluster in subunit NqrF); Vibrio harveyi, Klebsiella pneumoniae [Bertsova 2013]
- FAD; Vibrio cholerae serotype O1, Drosophila melanogaster, Paracoccus denitrificans, Chlamydomonas reinhardtii, Mus musculus, Thermus thermophilus, Escherichia coli, Homo sapiens, Bos taurus, Neurospora crassa, Arabidopsis thaliana, Yarrowia lipolytica, Caenorhabditis elegans, Klebsiella pneumoniae, Oryza sativa, Rhodomonas salina, Vibrio alginolyticus, Vibrio harveyi [Tao 2006, Brandt 2006, Beattie 1994, Nakayama 1998, Barquera 2001, Lin 2007, Bogachev 2009c, Belevich 2016]
- FAD (Na+-translocating NADH:quinone oxidoreductase (Na+-NQR) contains one noncovalently bound FAD molecule in subunit NqrF. The enzyme shows dependence on covalently bound flavin. ApbE is a modifying enzyme involved in the maturation of flavoproteins, which catalyzes Mg2+-dependent FMN transfer from FAD to Thr residues of flavoproteins in vitro and in vivo, ApbE is the only protein factor required for NqrC flavinylation. Flavinylation o f NqrC is Mg2+-dependent and proceeds with FAD but not FMN); Klebsiella pneumoniae [Bertsova 2013]
- FAD (Na+-translocating NADH:quinone oxidoreductase (Na+-NQR) contains one noncovalently bound FAD molecule in subunit NqrF. The enzyme shows dependence on covalently bound flavin. ApbE is a modifying enzyme involved in the maturation of flavoproteins, which catalyzes Mg2+-dependent FMN transfer from FAD to Thr residues of flavoproteins in vitro and in vivo, it catalyzes the flavinylation of truncated Vibrio harveyi NqrCsubunit of enzyme Na+-NQR at Thr229, ApbE is the only protein factor required for NqrC flavinylation. Flavinylation o fNqrC isMg2-dependent and proceeds with FAD but not FMN); Vibrio harveyi [Bertsova 2013]
- FAD (NqrF subunit contains non-covalently bound FAD as a cofactor); Vibrio alginolyticus [Nakayama 2000]
- FAD (complex contains one non-covalently bound FAD, one noncovalently bound riboflavin, ubiquinone-8 and a [2Fe2S] cluster. The phosphate group is attached at the 5'-position of the ribityl as in authentic FMN and the NADH:quinone oxidoreductase contains approximately 1.7 mol covalently bound FMN per mol non-covalently bound FAD); Vibrio cholerae serotype O1 [Casutt 2012]
- FAD (contains one molecule of covalently bound FAD, believed to be bound to subunit F); Vibrio cholerae serotype O1 [Barquera 2002]
- FAD (contains one noncovalently bound FAD); Vibrio cholerae serotype O1 [Barquera 2004, Juarez 2010]
- FAD (electrons flow from NADH to quinone through the FAD in subunit F, the 2Fe-2S center, the FMN in subunit C, the FMN in subunit B, and finally riboflavin. The reduction of the FMN(C) to its anionic flavosemiquinone state is the first Na+-dependent process, suggesting that reduction of this site is linked to Na+ uptake. During the reduction reaction, two FMNs are transformed to their anionic flavosemiquinone in a single kinetic step. Subsequently, FMN(C) is converted to the flavohydroquinone, accounting for the single anionic flavosemiquinone radical in the fully reduced enzyme); Vibrio cholerae serotype O1 [Juarez 2009b]
- FAD (enzyme contains FAD); Vibrio alginolyticus [Pfenninger-Li 1996]
- FAD (enzyme contains noncovalently bound FAD); Vibrio harveyi [Bogachev 2001]
- FAD (enzyme contains one molecule of noncovalently bound FAD); Vibrio cholerae serotype O1 [Barquera 2002]
- FAD (non-covalently bound in the NqrF subunit); Vibrio cholerae serotype O1 [Juarez 2012, Nedielkov 2013, Shea 2013]
- FAD (non-covalently bound in the NqrF subunit. Conserved residue C383 is involved in the hydride ion transport from NADH to FAD); Vibrio harveyi [Fadeeva 2011]
- FAD (noncovalently bound); Vibrio cholerae serotype O1 [Casutt 2010a]
- FAD (noncovalently bound FAD); Vibrio cholerae serotype O1 [Casutt 2010b, Juarez 2011]
- FAD (noncovalently bound FAD located in the NqrF subunit); Vibrio harveyi [Bogachev 2009a]
- FAD (noncovalently bound to subunit NqrF); Haemophilus influenzae, Vibrio harveyi, Pseudomonas aeruginosa, Neisseria gonorrhoeae, Neisseria meningitidis, Klebsiella pneumoniae, Yersinia pestis, Salinivibrio costicola, Porphyromonas gingivalis, Vibrio alginolyticus, Shewanella putrefaciens, Vibrio cholerae serotype O1 [Bogachev 2005a, Bogachev 2005b]
- FAD (noncovalently bound to the NqrF subunit of Na+-NQR); Haemophilus influenzae, Vibrio harveyi, Pseudomonas aeruginosa, Neisseria gonorrhoeae, Neisseria meningitidis, Klebsiella pneumoniae, Azotobacter vinelandii, Yersinia pestis, Porphyromonas gingivalis, Vibrio cholerae serotype O1, Vibrio alginolyticus [Verkhovsky 2010]
- FAD (subunit NqrF contains non-covalently bound FAD); Vibrio alginolyticus [Hayashi 2001]
- FAD (the NQRF subunit carries FAD); Vibrio alginolyticus [Steuber 2001]
- FAD (the NqrF subunit contains one FAD and a [2Fe2S] cluster and catalyzes the initial oxidation of NADH); Vibrio cholerae serotype O1 [Tao 2008b]
- FAD (the electron transfer NADH -> FAD ->[2Fe-2S] in NqrF requires positioning of the FAD and the Fe-S cluster in close proximity in accordance with a structural model of the subunit); Vibrio cholerae serotype O1 [Türk 2004]
- FAD (the enzyme contains four flavin cofactors. The two-electron reduction of the FAD located in the NqrF subunit is coupled with the uptake of only one H+. The one-electron reduction of neutral semiquinone of riboflavin and the formation of anion flavosemiquinone from the oxidized FMN bound to the NqrB subunit are not coupled to any proton uptake. The two sequential one-electron reductions of the FMN residue bound to the NqrC subunit show pH-independent formation of anion radical in the first step and the formation of fully reduced flavin coupled to the uptake of one H+ in the second step. All four flavins stays in the anionic form in the fully reduced enzyme); Vibrio harveyi [Bogachev 2009b]
- FAD (the enzyme possesses one noncovalently bound FAD); Vibrio harveyi [Bogachev 2006]
- FAD (the isolated enzyme complex contains near-stoichiometric amounts of non-covalently bound FAD (0.78 mol/mol Na+-NQR) and riboflavin (0.70 mol/mol Na+-NQR). The four flavins in the Na+-NQR are converted to the partially or fully reduced state when the enzyme reacts with NADH. Two non-covalently bound flavins (FAD and riboflavin) preferentially act as two-electron mediators, whereas two covalently bound FMNs undergo one-electron transitions (FMN/FMNU(radical)-)); Vibrio cholerae serotype O1 [Tao 2008a]
- FAD (the reduced FAD cofactor of cytoplasmic NqrF subunit is the site for intracellular superoxide formation); Vibrio cholerae serotype O1 [Muras 2016]
- flavin (contains a single extremely stable flavin semiquinone, which becomes deprotonated upon reduction of the enzyme); Vibrio cholerae serotype O1 [Barquera 2003]
- flavin (covalently bound to the NqrB subunit); Vibrio harveyi [Bogachev 2009a]
- flavin (puriied NQR complex contains 11-12.5 nmol total flavins/mg protein); Vibrio alginolyticus [Nakayama 2000]
- flavin (the enzyme contains four flavins); Vibrio cholerae serotype O1 [Casutt 2011]
- FMN; Vibrio cholerae serotype O1, Drosophila melanogaster, Paracoccus denitrificans, Chlamydomonas reinhardtii, Mus musculus, Thermus thermophilus, Escherichia coli, Homo sapiens, Bos taurus, Neurospora crassa, Arabidopsis thaliana, Yarrowia lipolytica, Caenorhabditis elegans, Klebsiella pneumoniae, Oryza sativa, Rhodomonas salina, Vibrio alginolyticus [Tao 2006, Brandt 2006, Barquera 2006, Beattie 1994, Nakayama 1998, Lin 2007]
- FMN (FMN covalently bound to the NqrC subunit. Defined by dipole-dipole magnetic interaction measurements, the interspin distance between the [2Fe-2S]+ cluster and the NqrB subunit-bound FMN anion radical is found to be 22.5 A, which means that for the functional electron transfer between these two centers another cofactor, most likely FMN bound to the NqrC subunit, should be located); Vibrio harveyi [Bogachev 2009a]
- FMN (Na+-translocating NADH:quinone oxidoreductase (Na+-NQR) contains two FMN residues as redox-active prosthetic groups attached by a phosphoester bond to threonine residues in subunits NqrB and NqrC. The enzyme shows dependence on covalently bound flavin); Vibrio harveyi, Klebsiella pneumoniae [Bertsova 2013]
- FMN (contains two FMNs covalently bound to the NqrB and NqrC subunits); Vibrio cholerae serotype O1 [Juarez 2010]
- FMN (contains two covalently bound FMNs); Vibrio cholerae serotype O1 [Barquera 2004]
- FMN (covalently bound FMN); Vibrio cholerae serotype O1 [Casutt 2010b, Juarez 2011]
- FMN (covalently bound to subunits NqrB and NqrC); Haemophilus influenzae, Vibrio harveyi, Pseudomonas aeruginosa, Neisseria gonorrhoeae, Neisseria meningitidis, Klebsiella pneumoniae, Yersinia pestis, Salinivibrio costicola, Porphyromonas gingivalis, Vibrio alginolyticus, Shewanella putrefaciens, Vibrio cholerae serotype O1 [Bogachev 2005a, Bogachev 2005b]
- FMN (covalently bound to the NqrB and NqrC subunits of Na+-NQR); Haemophilus influenzae, Vibrio harveyi, Pseudomonas aeruginosa, Neisseria gonorrhoeae, Neisseria meningitidis, Klebsiella pneumoniae, Azotobacter vinelandii, Yersinia pestis, Porphyromonas gingivalis, Vibrio cholerae serotype O1, Vibrio alginolyticus [Verkhovsky 2010]
- FMN (electrons flow from NADH to quinone through the FAD in subunit F, the 2Fe-2S center, the FMN in subunit C, the FMN in subunit B, and finally riboflavin. The reduction of the FMN(C) to its anionic flavosemiquinone state is the first Na+-dependent process, suggesting that reduction of this site is linked to Na+ uptake. During the reduction reaction, two FMNs are transformed to their anionic flavosemiquinone in a single kinetic step. Subsequently, FMN(C) is converted to the flavohydroquinone, accounting for the single anionic flavosemiquinone radical in the fully reduced enzyme); Vibrio cholerae serotype O1 [Juarez 2009b]
- FMN (enzyme contains 2 molecules of covalently bound FMN); Vibrio cholerae serotype O1 [Barquera 2002]
- FMN (enzyme contains FMN); Vibrio harveyi [Bogachev 2001]
- FMN (enzyme contains covalently bound FMN); Vibrio harveyi [Bogachev 2001]
- FMN (enzyme contains two covalently bound FMNs. A neutral FMN flavosemiquinone preexists in the oxidized enzyme, it is reduced to the fully reduced flavin by NADH. The other FMN moiety is initially oxidized, and is reduced to the anionic flavosemiquinone); Vibrio harveyi [Bogachev 2002]
- FMN (four flavins in the Na+-NQR are converted to the partially or fully reduced state when the enzyme reacts with NADH. Two non-covalently bound flavins (FAD and riboflavin) preferentially act as two-electron mediators, whereas two covalently bound FMNs undergo one-electron transitions (FMN/FMNU(radical)-)); Vibrio cholerae serotype O1 [Tao 2008a]
- FMN (part of NqrB and NqrC subunits); Vibrio alginolyticus [Hayashi 2001]
- FMN (subunits NqrB and NqrC contain covalently bound FMN, the wild type subunit NqrC contains approximately 1 mol of FMN per mol of protein); Vibrio cholerae serotype O1 [Barquera 2001]
- FMN (the enzyme contains four flavin cofactors. The two-electron reduction of the FAD located in the NqrF subunit is coupled with the uptake of only one H+. The one-electron reduction of neutral semiquinone of riboflavin and the formation of anion flavosemiquinone from the oxidized FMN bound to the NqrB subunit are not coupled to any proton uptake. The two sequential one-electron reductions of the FMN residue bound to the NqrC subunit show pH-independent formation of anion radical in the first step and the formation of fully reduced flavin coupled to the uptake of one H+ in the second step. All four flavins stayed in the anionic form in the fully reduced enzyme); Vibrio harveyi [Bogachev 2009b]
- FMN (the enzyme contains two molecules of covalently bound FMN, covalently bound to subunits NqrB and NqrC); Vibrio cholerae serotype O1 [Barquera 2002]
- FMN (the enzyme possesses two covalently bound FMN); Vibrio harveyi [Bogachev 2006]
- FMN (the flavin is linked to Thr-235 in the NqrB and Thr-223 in the NqrC subunits); Vibrio alginolyticus [Nakayama 2000]
- FMN (the isoalloxazine moiety of the FMN residue is buried in a hydrophobic cavity and its pyrimidine ring is squeezed between hydrophobic amino acid residues while its benzene ring is extended from the protein surroundings. This structure of the flavin-binding pocket appears to provide flexibility of the benzene ring, which can help the FMN residue to take the bended conformation and to stabilize the one-electron reduced form of the prosthetic group, and may also lead to relatively weak noncovalent binding of the flavin); Vibrio harveyi [Borshchevskiy 2015]
- FMN (two covalently bound FMNs); Vibrio cholerae serotype O1, Vibrio harveyi [Casutt 2010a, Bogachev 2009c]
- FMN (two covalently bound in subunits NqrB und NqrC); Vibrio cholerae serotype O1 [Juarez 2012, Nedielkov 2013, Shea 2013]
- FMN (two covalently bound in subunits NqrB und NqrC, attached by phosphoester bonds to threonine residues); Vibrio harveyi [Fadeeva 2011]
- NAD+; Vibrio harveyi, Klebsiella pneumoniae [Bertsova 2013]
- NADH; Vibrio alginolyticus, Escherichia coli, Klebsiella pneumoniae, Vibrio harveyi, Vibrio cholerae serotype O1, Drosophila melanogaster, Paracoccus denitrificans, Chlamydomonas reinhardtii, Mus musculus, Thermus thermophilus, Homo sapiens, Bos taurus, Neurospora crassa, Arabidopsis thaliana, Yarrowia lipolytica, Caenorhabditis elegans, Oryza sativa, Rhodomonas salina, Azotobacter vinelandii, Haemophilus influenzae, Pseudomonas aeruginosa, Neisseria gonorrhoeae, Neisseria meningitidis, Yersinia pestis, Porphyromonas gingivalis, Shewanella putrefaciens [Pfenninger-Li 1996, Steuber 2001, Bogachev 2001, Barquera 2002, Tokuda 1984, Barquera 2004, Bogachev 2002, Türk 2004, Tao 2006, Brandt 2006, Bogachev 2005a, Lin 2005, Barquera 2006, Juarez 2009a, Tao 2008a, Juarez 2009b, Tao 2008b, Nunez 2009, Casutt 2010a, Bogachev 2005b, Beattie 1994, Hayashi 1996, Nakayama 1998, Nakayama 2000, Hayashi 2001]
- NADH; further papers [Barquera 2001, Lin 2007, Bogachev 2009c, Juarez 2010, Fadeeva 2011, Casutt 2010b, Juarez 2011, Casutt 2011, Juarez 2012, Nedielkov 2013, Shea 2013, Bertsova 2013]
- NADH (NQR-2 exhibits approximately 15% of the specific NADH dehydrogenase activity of NQR-1); Vibrio cholerae serotype O1 [Tao 2008a]
- NADH (Na+-NQR is specific to NADH); Haemophilus influenzae, Vibrio harveyi, Pseudomonas aeruginosa, Neisseria gonorrhoeae, Neisseria meningitidis, Klebsiella pneumoniae, Azotobacter vinelandii, Yersinia pestis, Porphyromonas gingivalis, Vibrio cholerae serotype O1, Vibrio alginolyticus [Verkhovsky 2010]
- NADH (no activity with NADPH); Vibrio harveyi, Klebsiella pneumoniae, Azotobacter vinelandii [Fadeeva 2008b]
- NADH (specific for NADH); Haemophilus influenzae, Pseudomonas aeruginosa, Neisseria gonorrhoeae, Neisseria meningitidis, Klebsiella pneumoniae, Yersinia pestis, Salinivibrio costicola, Porphyromonas gingivalis, Shewanella putrefaciens [Bogachev 2005a]
- riboflavin; Vibrio alginolyticus, Vibrio cholerae serotype O1, Vibrio harveyi [Nakayama 2000, Hayashi 2001, Barquera 2001, Lin 2007, Bogachev 2009c]
- riboflavin (complex contains one non-covalently bound FAD, one noncovalently bound riboflavin, ubiquinone-8 and a [2Fe2S] cluster.. The phosphate group is attached at the 5'-position of the ribityl as in authentic FMN and the NADH:quinone oxidoreductase contains approximately 1.7 mol covalently bound FMN per mol non-covalently bound FAD. Each of the single NqrB and NqrC subunits in the NADH:quinone oxidoreductase carries a single FMN); Vibrio cholerae serotype O1 [Casutt 2012]
- riboflavin (contains a noncovalently bound riboflavin); Haemophilus influenzae, Vibrio harveyi, Pseudomonas aeruginosa, Neisseria gonorrhoeae, Neisseria meningitidis, Klebsiella pneumoniae, Yersinia pestis, Porphyromonas gingivalis, Vibrio cholerae serotype O1, Vibrio alginolyticus, Shewanella putrefaciens [Bogachev 2005b]
- riboflavin (contains one noncovalently bound riboflavin); Vibrio cholerae serotype O1 [Juarez 2010]
- riboflavin (contains one riboflavin); Vibrio cholerae serotype O1 [Barquera 2004]
- riboflavin (electrons flow from NADH to quinone through the FAD in subunit F, the 2Fe-2S center, the FMN in subunit C, the FMN in subunit B, and finally riboflavin. The reduction of the FMN(C) to its anionic flavosemiquinone state is the first Na+-dependent process, suggesting that reduction of this site is linked to Na+ uptake. During the reduction reaction, two FMNs are transformed to their anionic flavosemiquinone in a single kinetic step. Subsequently, FMN(C) is converted to the flavohydroquinone, accounting for the single anionic flavosemiquinone radical in the fully reduced enzyme); Vibrio cholerae serotype O1 [Juarez 2009b]
- riboflavin (noncovalently bound); Vibrio cholerae serotype O1 [Casutt 2010a]
- riboflavin (noncovalently bound riboflavin); Vibrio cholerae serotype O1 [Juarez 2011]
- riboflavin (noncovalently bound riboflavin in purified Na+-NQR is not liberated from FMN but represents an intrinsic component of the Na+-NQR complex); Vibrio cholerae serotype O1 [Casutt 2010b]
- riboflavin (one non-covalently bound); Vibrio harveyi [Fadeeva 2011]
- riboflavin (one non-covalently bound in the subunit NqrB); Vibrio cholerae serotype O1 [Juarez 2012, Nedielkov 2013, Shea 2013]
- riboflavin (riboflavin detected in NQR-2 is bound to the NqrB or NqrC subunit); Vibrio cholerae serotype O1 [Tao 2008a]
- riboflavin (riboflavin is an active redox cofactor of Na+-NQR, giving rise to the neutral flavosemiquinone, it is likely to be the final electron carrier in the enzyme before the quinone); Vibrio cholerae serotype O1 [Juarez 2008]
- riboflavin (the enzyme contains four flavin cofactors. The two-electron reduction of the FAD located in the NqrF subunit is coupled with the uptake of only one H+. The one-electron reduction of neutral semiquinone of riboflavin and the formation of anion flavosemiquinone from the oxidized FMN bound to the NqrB subunit are not coupled to any proton uptake. The two sequential one-electron reductions of the FMN residue bound to the NqrC subunit show pH-independent formation of anion radical in the first step and the formation of fully reduced flavin coupled to the uptake of one H+ in the second step. All four flavins stays in the anionic form in the fully reduced enzyme); Vibrio harveyi [Bogachev 2009b]
- riboflavin (the enzyme contains one noncovalently bound riboflavin); Haemophilus influenzae, Vibrio harveyi, Pseudomonas aeruginosa, Neisseria gonorrhoeae, Neisseria meningitidis, Klebsiella pneumoniae, Azotobacter vinelandii, Yersinia pestis, Porphyromonas gingivalis, Vibrio cholerae serotype O1, Vibrio alginolyticus [Verkhovsky 2010]
- riboflavin (the enzyme contains one noncovalently bound riboflavin molecule in subunit NqrB); Vibrio harveyi, Klebsiella pneumoniae [Bertsova 2013]
- riboflavin (the isolated enzyme complex contains near-stoichiometric amounts of non-covalently bound FAD (0.78 mol/mol Na+-NQR) and riboflavin (0.70 mol/mol Na+-NQR). The four flavins in the Na+-NQR are converted to the partially or fully reduced state when the enzyme reacts with NADH. Two non-covalently bound flavins (FAD and riboflavin) preferentially act as two-electron mediators, whereas two covalently bound FMNs undergo one-electron transitions (FMN/FMNU(radical)-)); Vibrio cholerae serotype O1 [Tao 2008a]
- ubiquinone (enzyme contains approximately one bound ubiquinone); Vibrio cholerae serotype O1 [Barquera 2002]
- ubiquinone-8; Vibrio cholerae serotype O1, Haemophilus influenzae, Vibrio harveyi, Pseudomonas aeruginosa, Neisseria gonorrhoeae, Neisseria meningitidis, Klebsiella pneumoniae, Yersinia pestis, Porphyromonas gingivalis, Vibrio alginolyticus, Shewanella putrefaciens [Casutt 2010a, Bogachev 2005b, Lin 2007, Bogachev 2009c]
- ubiquinone-8 (complex contains one non-covalently bound FAD, one noncovalently bound riboflavin, ubiquinone-8 and a [2Fe2S] cluster); Vibrio cholerae serotype O1 [Casutt 2012]
- ubiquinone-8 (the enzyme contains one ubiquinone-8); Haemophilus influenzae, Vibrio harveyi, Pseudomonas aeruginosa, Neisseria gonorrhoeae, Neisseria meningitidis, Klebsiella pneumoniae, Azotobacter vinelandii, Yersinia pestis, Porphyromonas gingivalis, Vibrio cholerae serotype O1, Vibrio alginolyticus [Verkhovsky 2010]

Enzyme: EC 7.2.1.1: NADH:ubiquinone reductase (Na+-transporting).

References:
[Pfenninger-Li 1996] Pfenninger-Li, X.D.; Albracht, S.P.J.; van Belzen, R.; Dimroth, P. NADH:ubiquinone oxidoreductase of Vibrio alginolyticus: Purification, properties, and reconstitution of the Na+ pump (1996), Biochemistry, 35, 6233-6242.
[Steuber 2001] Steuber, J. Na+ translocation by bacterial NADH:quinone oxidoreductases: an extension to the complex-I family of primary redox pumps (2001), Biochim. Biophys. Acta, 1505, 45-56.
[Bogachev 2001] Bogachev, A.V.; Bertsova, Y.V.; Barquera, B.; Verkhovsky, M.I. Sodium-dependent steps in the redox reaction of the Na+ motive NADH:quinone oxidoreductase from Vibrio harveyi (2001), Biochemistry, 40, 7318-7323.
[Barquera 2002] Barquera, B.; Hellwig, P.; Zhou, W.; Morgan, J.E.; Häse, C.C.; Gosink, K.K.; Nilges, M.; Bruesehoff, P.J.; Roth, A.; Lancaster, C.R.D.; Gennis, R.B. Purification and characterization of the recombinant Na+-translocating NADH:quinone oxidoreductase from Vibrio cholera (2002), Biochemistry, 41, 3781-3789.
[Tokuda 1984] Tokuda, H.; Unemoto, T. Na+ is translocated at NADH:quinone oxidoreductase segment in the respiratory chain of Vibrio alginolyticus (1984), J. Biol. Chem., 259, 7785-7790.
[Barquera 2004] Barquera, B.; Nilges, M.J.; Morgan, J.E.; Ramirez-Silva, L.; Zhou, W.; Gennis, R.B. Mutagenesis study of the 2Fe-2S center and the FAD binding site of the Na(+)-translocating NADH:ubiquinone oxidoreductase from Vibrio cholerae (2004), Biochemistry, 43, 12322-12330.
[Bogachev 2002] Bogachev, A.V.; Bertsova, Y.V.; Ruuge, E.K.; Wikstrom, M.; Verkhovsky, M.I. Kinetics of the spectral changes during reduction of the Na+-motive NADH:quinone oxidoreductase from Vibrio harveyi (2002), Biochim. Biophys. Acta, 1556, 113-120.
[Barquera 2003] Barquera, B.; Morgan, J.E.; Lukoyanov, D.; Scholes, C.P.; Gennis, R.B.; Nilges, M.J. X- and W-band EPR and Q-band ENDOR studies of the flavin radical in the Na+ -translocating NADH:quinone oxidoreductase from Vibrio cholerae (2003), J. Am. Chem. Soc., 125, 265-275.
[Türk 2004] Türk, K.; Puhar, A.; Neese, F.; Bill, E.; Fritz, G.; Steuber, J. NADH oxidation by the Na+-translocating NADH:quinone oxidoreductase from Vibrio cholerae: functional role of the NqrF subunit (2004), J. Biol. Chem., 279, 21349-21355.
[Tao 2006] Tao, M.; Tuerk, K.; Diez, J.; Gruetter, M.G.; Fritz, G.; Steuber, J. Crystallization of the NADH-oxidizing domain of the Na+-translocating NADH:ubiquinone oxidoreductase from Vibrio cholerae (2006), Acta Crystallogr. Sect. F, F62, 110-112.
[Brandt 2006] Brandt, U. Energy converting NADH:quinone oxidoreductase (complex I) (2006), Annu. Rev. Biochem., 75, 69-92.
[Bogachev 2006] Bogachev, A.V.; Bertsova, Y.V.; Bloch, D.A.; Verkhovsky, M.I. Thermodynamic properties of the redox centers of Na(+)-translocating NADH:quinone oxidoreductase (2006), Biochemistry, 45, 3421-3428.
[Bogachev 2005a] Bogachev, A.V.; Verkhovsky, M.I. Na(+)-translocating NADH:quinone oxidoreductase: progress achieved and prospects of investigations (2005), Biochemistry (Moscow), 70, 143-149.
[Vgenopoulou 2006] Vgenopoulou, I.; Gemperli, A.C.; Steuber, J. Specific modification of a Na+ binding site in NADH:quinone oxidoreductase from Klebsiella pneumoniae with dicyclohexylcarbodiimide (2006), J. Bacteriol., 188, 3264-3272.
[Lin 2005] Lin, P.C.; Puhar, A.; Tuerk, K.; Piligkos, S.; Bill, E.; Neese, F.; Steuber, J. A vertebrate-type ferredoxin domain in the Na+-translocating NADH dehydrogenase from Vibrio cholerae (2005), J. Biol. Chem., 280, 22560-22563.
[Barquera 2006] Barquera, B.; Ramirez-Silva, L.; Morgan, J.E.; Nilges, M.J. A new flavin radical signal in the Na(+)-pumping NADH:quinone oxidoreductase from Vibrio cholerae. An EPR/electron nuclear double resonance investigation of the role of the covalently bound flavins in subunits B and C (2006), J. Biol. Chem., 281, 36482-36491.
[Fadeeva 2008a] Fadeeva, M.S.; Bertsova, Y.V.; Verkhovsky, M.I.; Bogachev, A.V. Site-directed mutagenesis of conserved cysteine residues in NqrD and NqrE subunits of Na+-translocating NADH:quinone oxidoreductase (2008), Biochemistry (Moscow), 73, 123-129.
[Bogachev 2009a] Bogachev, A.V.; Kulik, L.V.; Bloch, D.A.; Bertsova, Y.V.; Fadeeva, M.S.; Verkhovsky, M.I. Redox properties of the prosthetic groups of Na(+)-translocating nadh:quinone oxidoreductase. 1. Electron paramagnetic resonance study of the enzyme (2009), Biochemistry, 48, 6291-6298.
[Bogachev 2009b] Bogachev, A.V.; Bloch, D.A.; Bertsova, Y.V.; Verkhovsky, M.I. Redox properties of the prosthetic groups of Na(+)-translocating NADH:quinone oxidoreductase. 2. Study of the enzyme by optical spectroscopy (2009), Biochemistry, 48, 6299-6304.
[Juarez 2009a] Juarez, O.; Athearn, K.; Gillespie, P.; Barquera, B. Acid residues in the transmembrane helices of the Na+-pumping NADH:quinone oxidoreductase from vibrio cholerae involved in sodium translocation (2009), Biochemistry, 48, 9516-9524.
[Tao 2008a] Tao, M.; Casutt, M.S.; Fritz, G.; Steuber, J. Oxidant-induced formation of a neutral flavosemiquinone in the Na+-translocating NADH:quinone oxidoreductase (Na+-NQR) from Vibrio cholerae (2008), Biochim. Biophys. Acta, 1777, 696-702.
[Fadeeva 2008b] Fadeeva, M.S.; Nunez, C.; Bertsova, Y.V.; Espin, G.; Bogachev, A.V. Catalytic properties of Na+-translocating NADH:quinone oxidoreductases from Vibrio harveyi, Klebsiella pneumoniae, and Azotobacter vinelandii (2008), FEMS Microbiol. Lett., 279, 116-123.
[Juarez 2008] Juarez, O.; Nilges, M.J.; Gillespie, P.; Cotton, J.; Barquera, B. Riboflavin is an active redox cofactor in the Na+-pumping NADH:quinone oxidoreductase (Na+-NQR) from Vibrio cholerae (2008), J. Biol. Chem., 283, 33162-33167.
[Juarez 2009b] Juarez, O.; Morgan, J.E.; Barquera, B. The electron transfer pathway of the Na+-pumping NADH:Quinone Oxidoreductase from Vibrio cholerae (2009), J. Biol. Chem., 284, 8963-8972.
[Tao 2008b] Tao, M.; Fritz, G.; Steuber, J. The Na+-translocating NADH:quinone oxidoreductase (Na+-NQR) from Vibrio cholerae enhances insertion of FeS in overproduced NqrF subunit (2008), J. Inorg. Biochem., 102, 1366-1372.
[Nunez 2009] Nunez, C.; Bogachev, A.V.; Guzman, G.; Tello, I.; Guzman, J.; Espin, G. The Na+-translocating NADH:ubiquinone oxidoreductase of Azotobacter vinelandii negatively regulates alginate synthesis (2009), Microbiology, 155, 249-256.
[Casutt 2010a] Casutt, M.S.; Wendelspiess, S.; Steuber, J.; Fritz, G. Crystallization of the Na+-translocating NADH:quinone oxidoreductase from Vibrio cholerae (2010), Acta Crystallogr. Sect. F, 66, 1677-1679.
[Bogachev 2005b] Bogachev, A.V.; Verkhovsky, M.I. Na+-translocating NADH:quinone oxidoreductase: progress achieved and prospects of investigations (2005), Biochemistry, 70, 143-149.
[Verkhovsky 2010] Verkhovsky, M.I.; Bogachev, A.V. Sodium-translocating NADH:quinone oxidoreductase as a redox-driven ion pump (2010), Biochim. Biophys. Acta, 1797, 738-746.
[Beattie 1994] Beattie, P.; Tan, K.; Bourne, R.M.; Leach, D.; Rich, P.R.; Ward, F.B. Cloning and sequencing of four structural genes for the Na+-translocating NADH-ubiquinone oxidoreductase of Vibrio alginolyticus (1994), FEBS Lett., 356, 333-338.
[Hayashi 1996] Hayashi, M.; Nakayama, Y.; Unemoto, T. Existence of Na+-translocating NADH-quinone reductase in Haemophilus influenzae (1996), FEBS Lett., 381, 174-176.
[Nakayama 1998] Nakayama, Y.; Hayashi, M.; Unemoto, T. Identification of six subunits constituting Na+-translocating NADH-quinone reductase from the marine Vibrio alginolyticus (1998), FEBS Lett., 422, 240-242.
[Nakayama 2000] Nakayama, Y.; Yasui, M.; Sugahara, K.; Hayashi, M.; Unemoto, T. Covalently bound flavin in the NqrB and NqrC subunits of Na+-translocating NADH-quinone reductase from Vibrio alginolyticus (2000), FEBS Lett., 474, 165-168.
[Hayashi 2001] Hayashi, M.; Nakayama, Y.; Yasui, M.; Maeda, M.; Furuishi, K.; Unemoto, T. FMN is covalently attached to a threonine residue in the NqrB and NqrC subunits of Na+-translocating NADH-quinone reductase from Vibrio alginolyticus (2001), FEBS Lett., 488, 5-8.
[Barquera 2001] Barquera, B.; Hase, C.C.; Gennis, R.B. Expression and mutagenesis of the NqrC subunit of the NQR respiratory Na+ pump from Vibrio cholerae with covalently attached FMN (2001), FEBS Lett., 492, 45-49.
[Lin 2007] Lin, P.C.; Turk, K.; Hase, C.C.; Fritz, G.; Steuber, J. Quinone reduction by the Na+-translocating NADH dehydrogenase promotes extracellular superoxide production in Vibrio cholerae (2007), J. Bacteriol., 189, 3902-3908.
[Bogachev 2009c] Bogachev, A.V.; Belevich, N.P.; Bertsova, Y.V.; Verkhovsky, M.I. Primary steps of the Na+-translocating NADH:ubiquinone oxidoreductase catalytic cycle resolved by the ultrafast freeze-quench approach (2009), J. Biol. Chem., 284, 5533-5538.
[Juarez 2010] Juarez, O.; Morgan, J.E.; Nilges, M.J.; Barquera, B. Energy transducing redox steps of the Na+-pumping NADH:quinone oxidoreductase from Vibrio cholerae (2010), Proc. Natl. Acad. Sci. USA, 107, 12505-12510.
[Fadeeva 2011] Fadeeva, M.S.; Bertsova, Y.V.; Euro, L.; Bogachev, A.V. Cys377 residue in NqrF subunit confers Ag+ sensitivity of Na+-translocating NADH:quinone oxidoreductase from Vibrio harveyi (2011), Biochemistry (Moscow), 76, 186-195.
[Casutt 2010b] Casutt, M.S.; Huber, T.; Brunisholz, R.; Tao, M.; Fritz, G.; Steuber, J. Localization and function of the membrane-bound riboflavin in the Na+-translocating NADH:quinone oxidoreductase (Na+-NQR) from Vibrio cholerae (2010), J. Biol. Chem., 285, 27088-27099.
[Juarez 2011] Juarez, O.; Shea, M.E.; Makhatadze, G.I.; Barquera, B. The role and specificity of the catalytic and regulatory cation-binding sites of the Na+-pumping NADH:quinone oxidoreductase from Vibrio cholerae (2011), J. Biol. Chem., 286, 26383-26390.
[Casutt 2011] Casutt, M.S.; Nedielkov, R.; Wendelspiess, S.; Vossler, S.; Gerken, U.; Murai, M.; Miyoshi, H.; Moeller, H.M.; Steuber, J. Localization of ubiquinone-8 in the Na+-pumping NADH:quinone oxidoreductase from Vibrio cholerae (2011), J. Biol. Chem., 286, 40075-40082.
[Juarez 2012] Juarez, O.; Neehaul, Y.; Turk, E.; Chahboun, N.; DeMicco, J.M.; Hellwig, P.; Barquera, B. The role of glycine residues 140 and 141 of subunit B in the functional ubiquinone binding site of the Na+-pumping NADH:quinone oxidoreductase from Vibrio cholerae (2012), J. Biol. Chem., 287, 25678-25685.
[Nedielkov 2013] Nedielkov, R.; Steffen, W.; Steuber, J.; Moller, H.M. NMR reveals double occupancy of quinone-type ligands in the catalytic quinone binding site of the Na+-translocating NADH:quinone oxidoreductase from Vibrio cholerae (2013), J. Biol. Chem., 288, 30597-30606.
[Shea 2013] Shea, M.E.; Juarez, O.; Cho, J.; Barquera, B. Aspartic acid 397 in subunit B of the Na+-pumping NADH: quinone oxidoreductase from Vibrio cholerae forms part of a sodium binding site, is involved in cation selectivity and affects cation binding site cooperativity (2013), J. Biol. Chem., 288, 31241-31249.
[Casutt 2012] Casutt, M.S.; Schlosser, A.; Buckel, W.; Steuber, J. The single NqrB and NqrC subunits in the Na(+)-translocating NADH: quinone oxidoreductase (Na(+)-NQR) from Vibrio cholerae each carry one covalently attached FMN (2012), Biochim. Biophys. Acta, 1817, 1817-1822.
[Borshchevskiy 2015] Borshchevskiy, V.; Round, E.; Bertsova, Y.; Polovinkin, V.; Gushchin, I.; Ishchenko, A.; Kovalev, K.; Mishin, A.; Kachalova, G.; Popov, A.; Bogachev, A.; Gordeliy, V. Structural and functional investigation of flavin binding center of the NqrC subunit of sodium-translocating NADH: Quinone oxidoreductase from Vibrio harveyi (2015), PLoS ONE, 10, e0118548.
[Belevich 2016] Belevich, N.; Bertsova, Y.; Verkhovskaya, M.; Baykov, A.; Bogachev, A. Identification of the coupling step in Na+-translocating NADH quinone oxidoreductase from real-time kinetics of electron transfer (2016), Biochim. Biophys. Acta, 1857, 141-149 .
[Muras 2016] Muras, V.; Dogaru-Kinn, P.; Minato, Y.; Haese, C.C.; Steuber, J. The Na+-translocating NADH quinone oxidoreductase enhances oxidative stress in the cytoplasm of Vibrio cholerae (2016), J. Bacteriol., 198, 2307-2317 .
[Bertsova 2013] Bertsova, Y.V.; Fadeeva, M.S.; Kostyrko, V.A.; Serebryakova, M.V.; Baykov, A.A.; Bogachev, A.V. Alternative pyrimidine biosynthesis protein ApbE is a flavin transferase catalyzing covalent attachment of FMN to a threonine residue in bacterial flavoproteins (2013), J. Biol. Chem., 288, 14276-14286 .